Organism: Saccharomyces cerevisiae S288C
Source: YHTP2008, clusters from affinity purification and mass spectrometry

Subunits:
YBR281C
YNL191W

Complex: High-throughput cluster 394